A compound

[Reactions]
- this compound <=> Epithionitrile + Sulfate (R13129, EC 4.8.1.6)

Name of this compound: N-(Sulfonatooxy)alkenimidothioic acid
KEGG compound C22638
